# (Gal)3 (GlcNAc)2
KEGG glycan G12323

## Properties
  Mass: 910.8
  Composition: (Gal)3 (GlcNAc)2

## Cross-references
  CCSD
  GlyTouCan: G00631XZ
  JCGGDB: JCGG-STR015951
